Reaction: NADH + H(+) + (1R,4S)-fenchone = (1S,2S,4R)-endo-fenchol + NAD(+)
Mass and charge balanced.

The same reaction in each source database:
- ModelSEED: NAD + Fenchyl alcohol = NADH + H+ + D-fenchone

Names: (-)-endo-fenchol dehydrogenase; RXN-12955.c.metaexp.NAD_NADH
EC numbers: 1.1.1.-
Source identifiers: ModelSEED rxn37173
MetaNetX MNXR182222
